Mixed Cellularity Hodgkin Lymphoma
Organism: Homo sapiens
Source: DisGeNet, disease

Members (11):
1. CFLAR, CSF3, GATA3, GSTP1, IFNA2, MTHFD2, NFKBIA, PTPN1, REL, TNFRSF8, UGT1A1